(R)-Nicotine + Acceptor + H2O <=> (R)-6-Hydroxynicotine + Reduced acceptor
KEGG reaction R07946

## Equation
(R)-Nicotine + Acceptor + H2O <=> (R)-6-Hydroxynicotine + Reduced acceptor

## Compounds
* H2O (C00001, H2O)
* Acceptor (C00028)
* Reduced acceptor (C00030)
* (R)-6-Hydroxynicotine (C03043, C10H14N2O)
* (R)-Nicotine (C16386, C10H14N2)

## Pathways
* Nicotinate and nicotinamide metabolism (map00760)
* Metabolic pathways (map01100)
* Microbial metabolism in diverse environments (map01120)

## Modules
* Nicotine degradation, pyridine pathway, nicotine => 2,6-dihydroxypyridine/succinate semialdehyde (M00810)

## Enzymes
* nicotine 6-hydroxylase (EC 1.5.99.4)

## Orthologs
* nicotine dehydrogenase subunit A (ndhA, K19818)
* nicotine dehydrogenase subunit B (ndhB, K19819)
* nicotine dehydrogenase subunit C (ndhC, K19820)

## Cross-references
* RHEA: 42355
